Organism: Saccharomyces cerevisiae S288C
EC: 4.1.1.102
General function: ferulate metabolic process
Specific function: Catalyzes the reversible decarboxylation of aromatic carboxylic acids like ferulic acid, p-coumaric acid or cinnamic acid, producing the corresponding vinyl derivatives 4-vinylphenol, 4-vinylguaiacol, and styrene, respectively, which play the role of aroma metabolites (PubMed:20471595, PubMed:25647642). Not essential for ubiquinone synthesis (PubMed:20471595).

Pathways
Beer Reactions (PW002719)

Reactions
4-Vinylguaiacol + Carbon dioxide <=> Ferulic acid + hydron

Metabolites
hydron; Carbon dioxide; Ferulic acid; 4-Vinylguaiacol

Gene Ontology
Function: cytoplasm; carboxy-lyase activity; FMN binding; cinnamic acid catabolic process; ferulate metabolic process; metal ion binding; oxidoreductase activity

Protein: Ferulic acid decarboxylase 1 (FDC1, YDR539W, UniProt Q03034); also called Phenacrylate decarboxylase